A mathematical model (Murinae)

Compartments: medium (size 1) BTO:0000316; cellsurface (size 1) GO:0009986; cell (size 1) GO:0005623

Species
- EpoR [cellsurface]: initial 516; Ensembl ENSMUSG00000006235; UniProt P14753 Epor; KEGG K05079
- Epo [medium]: initial 2030.19; Ensembl ENSMUSG00000029711; UniProt P07321 Epo; KEGG K05437
- Epo_EpoR [cellsurface]: initial 0; UniProt P14753 Epor; UniProt P07321 Epo; KEGG K05079; KEGG K05437
- Epo_EpoRi [cell]: initial 0; UniProt P14753 Epor; UniProt P07321 Epo; KEGG K05079; KEGG K05437
- dEpoi [cell]: initial 0
- dEpoe [medium]: initial 0

Reactions
1. reaction_1 (biochemical reaction): (nothing) => EpoR [cellsurface]
   rate = kt * Bmax * cell
   GO:0032800
2. reaction_2 (degradation): EpoR [cellsurface] => (nothing)
   rate = kt * EpoR * cell
   GO:0032801
3. reaction_3 (non-covalent binding): Epo [medium] + EpoR [cellsurface] => Epo_EpoR [cellsurface]
   rate = kon * Epo * EpoR * cell
   GO:0005128, GO:0005102
4. reaction_4 (dissociation): Epo_EpoR [cellsurface] => Epo [medium] + EpoR [cellsurface]
   rate = koff * Epo_EpoR * cell
   GO:0043241
5. reaction_5 (transport): Epo_EpoR [cellsurface] => Epo_EpoRi [cell]
   rate = ke * Epo_EpoR * cell
   GO:0015031
6. reaction_6 (dissociation): Epo_EpoRi [cell] => Epo [medium] + EpoR [cellsurface]
   rate = kex * Epo_EpoRi * cell
   GO:0043241
7. reaction_7 (degradation): Epo_EpoRi [cell] => dEpoi [cell]
   rate = kdi * Epo_EpoRi * cell
   GO:0030163
8. reaction_8 (degradation): Epo_EpoRi [cell] => dEpoe [medium]
   rate = kde * Epo_EpoRi * cell
   GO:0030163

Rules and equations
- Epo_medium = Epo + dEpoe
- Epo_cells = Epo_EpoRi + dEpoi

Parameters
kt = 0.0329366 60*second^-1; Bmax = 516 1e-12*mole litre^-1; kon = 0.00010496 60*second^-1 1e-12*mole^-1 litre; koff = 0.0172135 60*second^-1; ke = 0.0748267 60*second^-1; kex = 0.00993805 60*second^-1; kdi = 0.00317871 60*second^-1; kde = 0.0164042 60*second^-1

This is Becker2010_EpoR_CoreModel (BioModels BIOMD0000000271).

Organism: Murinae
Publication: PMID 20488988
Annotated as: GO:0004900, KEGG ko04640, KEGG ko04630

This is the core model described in the article:
Covering a Broad Dynamic Range: Information Processing at the Erythropoietin Receptor
Verena Becker, Marcel Schilling, Julie Bachmann, Ute Baumann, Andreas Raue, Thomas Maiwald, Jens Timmer and Ursula Klingmüller; Science Published Online May 20, 2010; DOI: 10.1126/science.1184913 PMID: 20488988
Abstract:
Cell surface receptors convert extracellular cues into receptor activation, thereby triggering intracellular signaling networks and controlling cellular decisions. A major unresolved issue is the identification of receptor properties that critically determine processing of ligand-encoded information. We show by mathematical modeling of quantitative data and experimental validation that rapid ligand depletion and replenishment of cell surface receptor are characteristic features of the erythropoietin (Epo) receptor (EpoR). The amount of Epo-EpoR complexes and EpoR activation integrated over time corresponds linearly to ligand input, covering a broad range of ligand concentrations. This relation solely depends on EpoR turnover independent of ligand binding, suggesting an essential role of large intracellular receptor pools. These receptor properties enable the system to cope with basal and acute demand in the hematopoietic system.
SBML model exported from PottersWheel.
% PottersWheel model definition file
function m = BeckerSchilling2010_EpoR_CoreModel()
m = pwGetEmptyModel();
%% Meta information
m.ID = 'BeckerSchilling2010_EpoR_CoreModel'; m.name = 'BeckerSchilling2010_EpoR_CoreModel'; m.description = 'BeckerSchilling2010_EpoR_CoreModel'; m.authors = {'Verena Becker',' Marcel Schilling'}; m.dates = {'2010'}; m.type = 'PW-2-0-42';
%% X: Dynamic variables % m = pwAddX(m, ID, startValue, type, minValue, maxValue, unit, compartment, name, description, typeOfStartValue)
m = pwAddX(m, 'EpoR' , 516, 'fix' , 0, 10000, [], 'cell', [] , [] , [] , [] , 'protein.generic'); m = pwAddX(m, 'Epo' , 2030.19, 'global', 1890, 2310, [], 'cell', [] , [] , [] , [] , 'protein.generic'); m = pwAddX(m, 'Epo_EpoR' , 0, 'fix' , 0, 10000, [], 'cell', [] , [] , [] , [] , 'protein.generic'); m = pwAddX(m, 'Epo_EpoRi', 0, 'fix' , 0, 10000, [], 'cell', [] , [] , [] , [] , 'protein.generic'); m = pwAddX(m, 'dEpoi' , 0, 'fix' , 0, 10000, [], 'cell', [] , [] , [] , [] , 'protein.generic'); m = pwAddX(m, 'dEpoe' , 0, 'fix' , 0, 10000, [], 'cell', [] , [] , [] , [] , 'protein.generic');
%% R: Reactions % m = pwAddR(m, reactants, products, modifiers, type, options, rateSignature, parameters, description, ID, name, fast, compartments, parameterTrunks, designerPropsR, stoichiometry, reversible)
m = pwAddR(m, { }, {'EpoR' }, { }, 'C' , [] , 'k1*k2', {'kt','Bmax'}, [], 'reaction0001'); m = pwAddR(m, {'EpoR' }, { }, { }, 'MA', [] , [] , {'kt' }, [], 'reaction0002'); m = pwAddR(m, {'Epo','EpoR'}, {'Epo_EpoR' }, { }, 'MA', [] , [] , {'kon' }, [], 'reaction0003'); m = pwAddR(m, {'Epo_EpoR' }, {'Epo','EpoR'}, { }, 'MA', [] , [] , {'koff' }, [], 'reaction0004'); m = pwAddR(m, {'Epo_EpoR' }, {'Epo_EpoRi' }, { }, 'MA', [] , [] , {'ke' }, [], 'reaction0005'); m = pwAddR(m, {'Epo_EpoRi' }, {'Epo','EpoR'}, { }, 'MA', [] , [] , {'kex' }, [], 'reaction0006'); m = pwAddR(m, {'Epo_EpoRi' }, {'dEpoi' }, { }, 'MA', [] , [] , {'kdi' }, [], 'reaction0007'); m = pwAddR(m, {'Epo_EpoRi' }, {'dEpoe' }, { }, 'MA', [] , [] , {'kde' }, [], 'reaction0008');
%% C: Compartments % m = pwAddC(m, ID, size, outside, spatialDimensions, name, unit, constant)
m = pwAddC(m, 'cell', 1);
%% K: Dynamical parameters % m = pwAddK(m, ID, value, type, minValue, maxValue, unit, name, description)
m = pwAddK(m, 'kt' , 0.0329366 , 'global', 1e-007, 1000); m = pwAddK(m, 'Bmax', 516 , 'fix' , 492 , 540 ); m = pwAddK(m, 'kon' , 0.00010496, 'global', 1e-007, 1000); m = pwAddK(m, 'koff', 0.0172135 , 'global', 1e-007, 1000); m = pwAddK(m, 'ke' , 0.0748267 , 'global', 1e-007, 1000); m = pwAddK(m, 'kex' , 0.00993805, 'global', 1e-007, 1000); m = pwAddK(m, 'kdi' , 0.00317871, 'global', 1e-007, 1000); m = pwAddK(m, 'kde' , 0.0164042 , 'global', 1e-007, 1000);
%% Default sampling time points m.t = 0:3:99;
%% Y: Observables % m = pwAddY(m, rhs, ID, scalingParameter, errorModel, noiseType, unit, name, description, alternativeIDs, designerProps)
m = pwAddY(m, 'Epo + dEpoe' , 'Epo_extracellular_obs'); m = pwAddY(m, 'Epo_EpoR' , 'Epo_cellsurface_obs' ); m = pwAddY(m, 'Epo_EpoRi + dEpoi', 'Epo_intracellular_obs');
%% S: Scaling parameters % m = pwAddS(m, ID, value, type, minValue, maxValue, unit, name, description)
m = pwAddS(m, 'scale_Epo_extracellular_obs', 1, 'fix', 0, 100); m = pwAddS(m, 'scale_Epo_cellsurface_obs' , 1, 'fix', 0, 100); m = pwAddS(m, 'scale_Epo_intracellular_obs', 1, 'fix', 0, 100);
%% Designer properties (do not modify) m.designerPropsM = [1 1 1 0 0 0 400 250 600 400 1 1 1 0 0 0 0];